zosterin
Homo sapiens, Comparative Toxicogenomics Database, MeSH C070927

Zosterin results in decreased expression of protein modified form:
- MMP2, MMP9 (PMID 20465284)

Zosterin results in decreased expression of protein:
- MMP9 (PMID 20465284)

Effects on cell and tissue processes:
- zosterin results in increased negative regulation of cell migration, in Tumor Cells, Cultured (PMID 20465284)
- zosterin results in increased negative regulation of cell population proliferation, in Tumor Cells, Cultured (PMID 20465284)
